N(7)-methylguanine-tRNA biosynthesis in Bifidobacterium longum (strain NCC 2705)

Class: tRNA modification

Member: tRNA (guanine-N(7)-)-methyltransferase, gene trmB (BL1670), UniProt Q8G3T4, EC 2.1.1.33
  guanosine(46) in tRNA + S-adenosyl-L-methionine = N(7)-methylguanosine(46) in tRNA + S-adenosyl-L-homocysteine [RHEA:42708]
  Evidence for the pathway: by sequence model
